Organism: Homo sapiens

Regulation collected from pathway and interaction resources:
AR (Androgen receptor) regulates transcription of [this gene product] [HTRIdb; PMID 20610535]
Binding partners, no direction known: APEH [HPRD, SPIKE; PMID 16189514]; GABARAPL2 [HINT, HPRD, HuRI, IntAct, Lit-BM-17, SPIKE; PMID 20562859, 30990354, 33961781, 38225382, 16189514, 21900206, 25416956, 32296183]; SH3GLB2 [SPIKE; PMID 20562859]; [this gene product] [BioGRID, HINT, Lit-BM-17; PMID 20368332, 20562859, 27653677, 30412706]; UFM1 [BioGRID, HINT, IntAct; PMID 21304510, 20562859, 24966333, 26496610, 26872069, 26929408, 27653677, 30412706, 33961781, 35271311]

Intercellular roles and location: intracellular, transmembrane

Target: UBA5
Identifier: Q9GZZ9
Protein name: Ubiquitin-like modifier-activating enzyme 5